Tetrahydrofolate interconversion in Paracoccus sp

Class: One-carbon metabolism

Member: 2-methylserine hydroxymethyltransferase, gene mshmt, UniProt B2DEU7, EC 2.1.2.7
  (6R)-5,10-methylene-5,6,7,8-tetrahydrofolate + D-alanine + H2O = 2-methylserine + (6S)-5,6,7,8-tetrahydrofolate [RHEA:10064]
  Cofactors: pyridoxal 5'-phosphate
  Regulation: Inhibited by hydroxylamine and sodium borohydride.
  Location: Cytoplasm
  Evidence for the pathway: by sequence model
